Pcdhgc4
Organism: Mus musculus

Receptors in cell-cell communication lists:
Pcdhgc4: listed by CellChatDB v2; PCDH signalling; cell-cell contact; PMID 35253643, 32694982